estradiol, norethindrone drug combination
Homo sapiens, Comparative Toxicogenomics Database, MeSH C418365

Estradiol, norethindrone drug combination results in decreased expression of protein:
- F10, F7, PROC, SERPINC1 (PMID 14561536)
